Drug: Ceftolozane sulfate and tazobactam sodium
KEGG drug D10577
Also called: Zerbaxa (TN)

## Properties
* Component: Ceftolozane sulfate, Tazobactam sodium

## Efficacy
* Antibacterial

## Classification
* Anatomical Therapeutic Chemical (ATC) classification > J ANTIINFECTIVES FOR SYSTEMIC USE > J01 ANTIBACTERIALS FOR SYSTEMIC USE > J01D OTHER BETA-LACTAM ANTIBACTERIALS > J01DI Other cephalosporins and penems > J01DI54 Ceftolozane and beta-lactamase inhibitor
* USP drug classification > Antibacterials > Beta-lactam, Cephalosporins > Ceftolozane Sulfate/ Tazobactam
* Therapeutic category of drugs in Japan > 6  Agents against pathologic organisms and parasites > 61  Antibiotics > 613  Acting mainly on gram-positive and gram-negative bacteria > 6139  Others
* Antimicrobials > Antibacterials > Cell wall biosynthesis inhibitor, beta-lactam > Other cephalosporin
* Antimicrobials abbreviations > Antibacterials > Cell wall biosynthesis inhibitor, beta-lactam > Other cephalosporin
* New drug approvals in the USA [br08319.html] > New molecular entities and new therapeutic biological products
* New drug approvals in Europe [br08329.html] > European public assessment reports (EPAR) authorised medicine
* New drug approvals in Japan [br08318.html] > Drugs with new active ingredients
* New drug approvals in the USA, Europe and Japan [br08328.html] > Approval dates by FDA, EMA and PMDA

## Comment
* Therapeutic category: 6139
* ATC code: J01DI54
* Product: D10577<JP/US>

## Cross-references
* PubChem: 254741539
* ChEBI: 85191
